A drug

Properties:
  Formula: C22H23N5O
  Exact mass: 373.1903
  Mol weight: 373.4509

Efficacy:
  Antineoplastic, Angiogenesis inhibitor, Receptor tyrosine kinase inhibitor

Targets:
  PDGFR
  RET
  VEGFR1 (FLT1)
  VEGFR2 (KDR)
  VEGFR3 (FLT4)
  KIT (CD117)

Pathways of the targets:
  MAPK signaling pathway (hsa04010)
  PI3K-Akt signaling pathway (hsa04151)
  Pathways in cancer (hsa05200)

Interactions:
  Drug interaction

Class:
  Antineoplastic
  DG01918  Tyrosine kinase inhibitor
  DG01917  Receptor tyrosine kinase inhibitor

The drug described above: Motesanib
KEGG drug D06678
Also called: AMG 706

Classification:
  Target-based classification of drugs > Protein kinases > Receptor tyrosine kinases (RTK) > PDGFR family > PDGFR
  Target-based classification of drugs > Protein kinases > Receptor tyrosine kinases (RTK) > PDGFR family > KIT (CD117)
  Target-based classification of drugs > Protein kinases > Receptor tyrosine kinases (RTK) > VEGFR family > VEGFR1 (FLT1)
  Target-based classification of drugs > Protein kinases > Receptor tyrosine kinases (RTK) > VEGFR family > VEGFR2 (KDR)
  Target-based classification of drugs > Protein kinases > Receptor tyrosine kinases (RTK) > VEGFR family > VEGFR3 (FLT4)
  Target-based classification of drugs > Protein kinases > Receptor tyrosine kinases (RTK) > RET family > RET

Comment:
  Chemical structure group: DG01262

Cross-references:
  CAS: 453562-69-1
  PubChem: 47208329
  ChEMBL: CHEMBL572881
  PDB-CCD: 706[PDBj]
  LigandBox: D06678
